NADP and NAD degradation in an organism that the file does not name
Subsystem of OptFlux repository model iMA871, a genome-scale metabolic model of an organism that the file does not name. It holds 8 reactions and 2 genes.

1. NADPH phosphatase (590)
   H2O_H2O + NADP(+)_C21H28N7O17P3 → Orthophosphate_H3O4P + NAD(+)_C21H27N7O14P2  (cytoplasm)

2. NAD pyrophosphatase (593), EC 3.6.1.22
   H2O_H2O + NAD(+)_C21H27N7O14P2 → AMP_C10H14N5O7P + Nicotinamide D-ribonucleotide  (cytoplasm)
   Genes: g212451

3. NMN nucleosidase (596), EC 3.2.2.14
   H2O_H2O + Nicotinamide D-ribonucleotide ⇌ Nicotinamide_C6H6N2O + D-Ribose 5-phosphate_C5H11O8P  (cytoplasm)

4. 5'-nucleotidase (594), EC 3.1.3.5
   H2O_H2O + Nicotinamide D-ribonucleotide → Orthophosphate_H3O4P + Nicotinamide D-ribonucleoside  (cytoplasm)
   Genes: g128775

5. nicotinate nucleotide amidase (595)
   H2O_H2O + Nicotinamide D-ribonucleoside → Nicotinate D-ribonucleoside_C11H13NO6 + NH3_H3N  (cytoplasm)

6. NAD-glycohydrolase (592), EC 3.2.2.5
   H2O_H2O + NAD(+)_C21H27N7O14P2 → Nicotinamide_C6H6N2O + ADP-Ribose  (cytoplasm)

7. acid phosphatase (591)
   H2O_H2O + NAD(+)_C21H27N7O14P2 → Nicotinamide D-ribonucleoside + ADP_C10H15N5O10P2  (cytoplasm)

8. 5'-nucleotidase (597), EC 3.1.3.5
   H2O_H2O + Nicotinate D-ribonucleotide_C11H14NO9P → Nicotinate D-ribonucleoside_C11H13NO6 + Orthophosphate_H3O4P  (cytoplasm)
   Genes: g128775